Reaction catalysed:
- (9Z)-octadecenoate + O2 = (8E,10S)-10-hydroperoxy-octadeca-8-enoate
- (9Z,12Z)-octadecadienoate + O2 = (8E,10S,12Z)-10-hydroperoxyoctadeca-8,12-dienoate
- (9Z,12Z,15Z)-octadecatrienoate + O2 = (8E,10S,12Z,15Z)-10-hydroperoxyoctadeca-8,12,15-trienoate
Rhea reactions: (9Z)-octadecenoate + O2 = (8E,10S)-10-hydroperoxy-octadeca-8-enoate (RHEA:37907); (9Z,12Z)-octadecadienoate + O2 = (8E,10S,12Z)-10-hydroperoxyoctadeca-8,12-dienoate (RHEA:37919); (9Z,12Z,15Z)-octadecatrienoate + O2 = (8E,10S,12Z,15Z)-10-hydroperoxyoctadeca-8,12,15-trienoate (RHEA:37923)
Cofactors recorded on its proteins: Fe cation (1)

Swiss-Prot proteins (1 in 1 organisms):
- Pseudomonas aeruginosa: lox (Q8RNT4)

This is EC 1.13.11.77, oleate 10S-lipoxygenase.
Other names: (10S)-dioxygenase; 10S-dioxygenase; 10S-DOX
Class: Oxidoreductases (EC 1.-.-.-) > Acting on single donors with incorporation of molecular oxygen (oxygenases). The oxygen incorporated need not be derived from O2 (EC 1.13.-.-) > With incorporation of two atoms of oxygen (EC 1.13.11.-)
Comments:
- The enzyme isolated from the bacterium Pseudomonas sp. 42A2 has similar activity with all the three Delta(9) fatty acids (cf. EC 1.13.11.62).
